CssR regulon
Bacillus subtilis subsp. subtilis str. 168, RegPrecise 3

Biological process: Protein secretion stress response
Effector: CssS, sensor histidine kinase
Regulator family: OmpR
Regulator locus tag: BSU33010
Regulog: CssR - Bacillales
Regulator type: Transcription factor
Regulation mode: activator
Size: 4 genes in 3 operons
Method: comparative genomics reconstruction; positions are relative to the first gene's start codon

Regulated operons:
- cssR-cssS. Sites: TGGGATAA-(1)-AATGAAAA at -94 (score 0.4); TGTGAAAT-(0)-TATGAAAA at -72 (score 1.1). Genes: cssR (BSU33010): Two-component response regulator of protein secretion stress, OmpR family; cssS (BSU33020): Two-component sensor histidine kinase.
- htrA. Sites: TTTTCACA-(0)-ATTTCCCA at -120 (score 8.5); TTTTCATT-(1)-TTATCCCA at -99 (score 6.4). Genes: htrA (BSU12900): Serine protease, DegP/HtrA, do-like (EC 3.4.21.-).
- htrB. Sites: TTTTCATA-(0)-ATTTCACA at -221 (score 8.5); TTTTCATT-(1)-TTATCCCA at -200 (score 6.4). Genes: htrB (BSU33000): Serine protease, DegP/HtrA, do-like (EC 3.4.21.-).
